Reaction: H2O + Casein kinase I epsilon phosphorylated <-> Phosphate + Casein kinase I epsilon (SABIO-RK)

Homo sapiens: phosphoprotein phosphatase (EC 3.1.3.16), CSNK1E (P49674), PPP5C (P53041). Source: Posttranslational regulation of the mammalian circadian clock by cryptochrome and protein phosphatase 5 (PMID 16790549).
  H2O + Casein kinase I epsilon phosphorylated => Phosphate + Casein kinase I epsilon; rate law Michaelis-Menten; recombinant; pH 7.5, 30 °C; concentration(Casein kinase I epsilon phosphorylated) 1.2e-07 to 1.2e-06 M, concentration(unknown compound) 1e-07 M, Km(Casein kinase I epsilon phosphorylated) 1.847e-06 M, Vmax 3.567e-10 M s^-1
Homo sapiens: phosphoprotein phosphatase (EC 3.1.3.16), CSNK1E (P49674), PPP5C (P53041), CRY2 (Q49AN0). Source: Posttranslational regulation of the mammalian circadian clock by cryptochrome and protein phosphatase 5 (PMID 16790549).
  H2O + Casein kinase I epsilon phosphorylated => Phosphate + Casein kinase I epsilon; inhibited by Cryptochrome 2; rate law Noncompetitive inhibition; recombinant; pH 7.5, 30 °C; Vmax 1.967e-10 M s^-1, concentration(unknown compound) 1e-07 M, concentration(Casein kinase I epsilon phosphorylated) 1.2e-07 to 1.2e-06 M, Km(Casein kinase I epsilon phosphorylated) 1.893e-06 M, concentration(Cryptochrome 2) 2e-07 M